(2Z)-5-oxohex-2-enedioate (cpd24380) in ModelSEED biochemistry

formula C6H4O5, charge -2, mass 158.0; SMILES O=C([O-])/C=C\CC(=O)C(=O)[O-]; InChIKey OOEDHTCVMHDXRH-IWQZZHSRSA-L

Synonyms: (4Z)-2-oxohex-4-enedioate; 4-oxaloisocrotonate; gamma-oxaloisocrotonate

MetaCyc CPD-246

Formed in:
- H2O + o-Aminomuconate => NH3 + (2Z)-5-oxohex-2-enedioate (rxn18182, EC 3.5.99.5)
- O2 + Pyrogallol => 2 H+ + (2Z)-5-oxohex-2-enedioate (rxn20645, EC 1.13.11.35)
Consumed in:
- H+ + (2Z)-5-oxohex-2-enedioate => CO2 + 2-keto-4-pentenoate (rxn18926, EC 4.1.1.77)
- (2Z)-5-oxohex-2-enedioate <=> 2-Hydroxymuconate (rxn24985, EC 5.3.2.-)